Reaction: 2 Fe(II)-[cytochrome b5] (MNXM1090125) + (6Z,9Z,12Z,15Z)-octadecatetraenoyl-containing glycerolipid (MNXM146019) + O2 (MNXM735438) = 2 Fe(III)-[cytochrome b5] (MNXM1090126) + a (9Z,12Z,15Z)-octadeca-9,12,15-trien-6-ynoyl-containing glycerolipid (MNXM146718) + 2 H2O (WATER)
Not balanced or not checked.

The same reaction in each source database:
- Rhea: (6Z,9Z,12Z,15Z)-octadecatetraenoyl-containing glycerolipid + 2 Fe(II)-[cytochrome b5] + O2 + 2 H(+) = a (9Z,12Z,15Z)-octadeca-9,12,15-trien-6-ynoyl-containing glycerolipid + 2 Fe(III)-[cytochrome b5] + 2 H2O

Names: acyl-lipid Delta(6)-acetylenase
EC numbers: 1.14.19.38 (acyl-lipid Delta(6)-acetylenase)
Source identifiers: Rhea 46540
MetaNetX MNXR168898
